Organism: Leifsonia xyli subsp. xyli (strain CTCB07)

Sub-pathway: N-acetyl-alpha-D-glucosamine 1-phosphate from alpha-D-glucosamine 6-phosphate (route II)
Step 2 of 2: Bifunctional protein GlmU, gene glmU (Lxx17430), UniProt Q6ADP6, EC 2.7.7.23, 2.3.1.157
  alpha-D-glucosamine 1-phosphate + acetyl-CoA = N-acetyl-alpha-D-glucosamine 1-phosphate + CoA + H(+) [RHEA:13725]
  N-acetyl-alpha-D-glucosamine 1-phosphate + UTP + H(+) = UDP-N-acetyl-alpha-D-glucosamine + diphosphate [RHEA:13509]
  Cofactors: Mg(2+)
  Location: Cytoplasm
  Evidence for the pathway: by sequence model

Sub-pathway: UDP-N-acetyl-alpha-D-glucosamine from N-acetyl-alpha-D-glucosamine 1-phosphate
Step 1 of 1: Bifunctional protein GlmU, gene glmU (Lxx17430), UniProt Q6ADP6, EC 2.7.7.23, 2.3.1.157
  alpha-D-glucosamine 1-phosphate + acetyl-CoA = N-acetyl-alpha-D-glucosamine 1-phosphate + CoA + H(+) [RHEA:13725]
  N-acetyl-alpha-D-glucosamine 1-phosphate + UTP + H(+) = UDP-N-acetyl-alpha-D-glucosamine + diphosphate [RHEA:13509]
  Cofactors: Mg(2+)
  Location: Cytoplasm
  Function: Catalyzes the last two sequential reactions in the de novo biosynthetic pathway for UDP-N-acetylglucosamine (UDP-GlcNAc). The C-terminal domain catalyzes the transfer of acetyl group from acetyl coenzyme A to glucosamine-1-phosphate (GlcN-1-P) to produce N-acetylglucosamine-1-phosphate (GlcNAc-1-P), which is converted into UDP-GlcNAc by the transfer of uridine 5-monophosphate (from uridine 5-triphosphate), a reaction catalyzed by the N-terminal domain.
  Evidence for the pathway: by sequence model

Pathway: UDP-N-acetyl-alpha-D-glucosamine biosynthesis (nucleotide-sugar biosynthesis) in Leifsonia xyli subsp. xyli (strain CTCB07).
